2-(5''-triphosphoribosyl)-3'-dephosphocoenzyme-A synthase (citG, b0613, UniProt P77231); also called 2-(5''-triphosphoribosyl)-3'-dephospho-CoA synthase

Organism: Escherichia coli K-12 MG1655
EC: 2.4.2.52
General function: Involved in ATP binding
Specific function: Catalyzes the formation of 2-(5''-triphosphoribosyl)-3'- dephosphocoenzyme-A, the precursor of the prosthetic group of the holo-acyl carrier protein (gamma chain) of citrate lyase, from ATP and dephospho-CoA

Pathways
Pantothenate and CoA biosynthesis (ec00770); Two-component system (ec02020)

Metabolites
2'-(5-Triphosphoribosyl)-3'-dephospho-CoA; Adenine; Adenosine triphosphate; Dephospho-CoA; Hydrogen ion

Gene Ontology
Function: catalytic activity; transferase activity; transferase activity, transferring phosphorus-containing groups
Process: cellular metabolic process; metabolic process; phosphate metabolic process; phosphorus metabolic process; phosphorylation

References
PMID 9278503, PMID 16738553, PMID 10924139, PMID 11042274